Protein complexes predicted from mass spectrometry experiments, hu.MAP 3.0, confidence level 2 of 6 (1 is the highest)
Organism: Homo sapiens
Each line gives the genes, then the name.

KLRC4, TMPRSS11A, CHMP4C, CYRIA, CYRIB, DNAJC17 -> Complex 05788.1
TOMM40, TMPRSS5 -> Complex 05789.1
ZFPL1, OSBPL6, OSBPL3, VAPA -> Complex 05790.1
NUBPL, SUCLA2, AASS -> Complex 05791.1
NAA16, ALPK2, NAA15 -> Complex 05792.1
HROB, TRIM33 -> Complex 05793.1
PCDHGB7, PCDHGB6, PCDHGB2, PCDHA9 -> Complex 05794.1
FAM124A, NBEA -> Complex 05795.1
HAX1, INTS8, GCDH, SQOR -> Complex 05796.1
YIF1A, SLC38A5, SLC39A7, YIPF5 -> Complex 05797.1
CACNG3, ACBD3 -> Complex 05798.1
FAU, MRPS22 -> Complex 05799.1
ZNF250, TRIM28, ZNF124, ZNF674, KRABD4, KRABD5 -> Complex 05800.1
KLRC1, ACSL1, PEX3, BDH1, ATM, FASTKD1, LPCAT4, SLC25A40, RUSF1, TFB2M, ITM2C, PISD, SPG7 -> Complex 05801.1
PSG9, ZBTB44 -> Complex 05802.1
ZDHHC16, PDXP -> Complex 05803.1
GGCT, GLUL, S100A11, TRIM25, BPHL, TREX2 -> Complex 05804.1
ATP6V1G1, ATP6AP2, ATP6V1G2, ATP6V1B1, ATP6V1B2, ATP6V1C1, ATP6V0C, ATP6V1E1, ATP6V1A, ATP6V0D1, TCIRG1, ATP6V1F, VMA21, CYBRD1, VMA12, ATP6V0D2, GPRC5A, ATP6V0A1, VMA22, ATP6V0A2, ATP6V1D -> Complex 05805.1
ZNF3, PRKCI, PRKCZ, LLGL1, PARD3, PARD6G, PARD6B, PARD6A -> Complex 05806.1
APOBEC3D, WDR46, MRPS12, ZNF354A, MRPS14, ERAL1, LUC7L3, CBX6, RPLP0, P0C0S8, ZBTB48, H1-4, RPL13, SRP14, RPS19, RPS9, RPL34, RPL14, FXR2, DAP3, RPL27, CNBP, RPL30, YBX1, SRPK2, MRPS25, MRPS10, MRPS35, MRPS5, MRPS11, MRPS15, MRPS21, MRPS34, MRPS9, SRSF3, RPL18, SRSF4, SRSF6, PRP4K, TRA2A, HNRNPUL2, ZNF800, LARP7, DNTTIP2, ZC3HAV1, H2AC21, MCAT, ZC3H3, ZFP62, NOA1, DDX54, SREK1, MRPS27, MRPS31, RPL36AL, ZNF689, MRPS24, PTCD3, ZNF668, ZNF48, UTP23, C1orf35, RBM4, NIFK, MRPS26, DHX36, METTL17, RPF1, LUC7L, AURKAIP1, FAM120A, ZNF346, ABT1, MRPS28, MRPS17, MRPS7, MRPS2, MRPS16, MRPS18C, MRPS23, MRPS18B -> Complex 05807.1
ZNRD2, TNK1, DUSP5, TANC1, PIF1, PLEK2 -> Complex 05808.1
TRIM28, ZNF124, ZNF674, KRABD4, KRABD5, ZNF527 -> Complex 05809.1
GSTT2, LBH, THEM4, PDSS2 -> Complex 05810.1
ARFIP1, ARMC1, HSPBP1 -> Complex 05811.1
SRC, TRMO -> Complex 05812.1
MOB1B, MOB1A -> Complex 05813.1
POFUT3, TMED6, ALG9, LRP12 -> Complex 05814.1
ZNF587B, ZNF467, ZNF761, ZNF721, ZNF443, ZFP30 -> Complex 05815.1
COPS2, NEDD8, COPS6, COPS8, KLHDC3, COPS7B, COPS7A, COPS3 -> Complex 05816.1
ARPC4-TTLL3, TTLL3 -> Complex 05817.1
ANXA9, CXADR, CLMN, EFHD1, PEMT -> Complex 05818.1
ST8SIA3, DCT, GLB1L2 -> Complex 05819.1
CAPN15, MERTK, NBEAL1, PRICKLE1, ANKIB1, KCNE3 -> Complex 05820.1
ASPM, EID1 -> Complex 05821.1
ANGPTL4, AASDHPPT -> Complex 05822.1
SLC25A38, MRAP2, SLC25A51, WDR41, ZNRF3, LRP12 -> Complex 05823.1
CAPN15, NBEAL1, PRICKLE1, ANKIB1, KCNE3, ROBO1 -> Complex 05824.1
GALK1, MSH6, ZFYVE19, VPS4A -> Complex 05825.1
ARL5B, FNDC11, ARL5A -> Complex 05826.1
FBLL1, LIN28A -> Complex 05827.1
